# BREAKFIELD_PREDICTED_ATH-MIR169M

Organism: Arabidopsis thaliana
Source: PlantGSEA

Predicted targets of ath-miR169m according to Breakfield et al., Genome Research 2011.

Genes (12):
- NF-YA8 (nuclear factor Y, subunit A8)
- MIR169b (ncRNA)
- MIR169c (ncRNA)
- NF-YA9 (nuclear factor Y, subunit A9)
- NF-YA1 (nuclear factor Y, subunit A1)
- AT2G17930 (Phosphatidylinositol 3- and 4-kinase family protein with FAT domain-containing protein)
- NF-YA5 (nuclear factor Y, subunit A5)
- AT3G19540 (glutamyl-tRNA (Gln) amidotransferase subunit A (DUF620))
- AT5G42120 (Concanavalin A-like lectin protein kinase family protein)
- NF-YA3 (nuclear factor Y, subunit A3)
- NF-YA10 (nuclear factor Y, subunit A10)
- NF-YA2 (nuclear factor Y, subunit A2)

Collection: other
